Relations of Homo sapiens aminoparathion in HumanCyc, through Pathway Commons
The pairs below are inferred automatically from reactions and complexes. Any citations are for those, not for the pair itself.

aminoparathion is used to produce 4-aminophenol; O,O-diethyl thiophosphate.